Organism: Homo sapiens
Source: CORUM
Cell line: liver
Purification: coimmunoprecipitation
Reference: PMID 10502458

Subunits (2):
- GHR (growth hormone receptor): Growth hormone receptor
- JAK2 (Janus kinase 2): Tyrosine-protein kinase JAK2

Complex: GHR-JAK2 complex
The growth hormone receptor GHR is post-translationally cleaved to produce soluble growth hormone-binding protein GHBP. The protein in this complex is GHR.
Functions: cytokine receptor activity; cell surface receptor signaling pathway via JAK-STAT; positive regulation of gene expression; cytokine-mediated signaling pathway; growth hormone receptor signaling pathway
